OptFlux repository model iCM925: D-Glutamine and D-glutamate metabolism /// Peptidoglycan biosynthesis
Organism: an organism that the file does not name
3 reactions and 4 genes.

reaction | equation | compartment | EC | gene rule | PMID
GLUR: Glutamate racemase | glu-L <-> glu-D | cytoplasm | 5.1.1.3 | Cbei_0032 or Cbei_3599 | -
UAMAGS: UDP-N-acetylmuramoyl-L-alanyl-D-glutamate synthetase | atp + glu-D + uama -> adp + h + pi + uamag | cytoplasm | 6.3.2.9 | Cbei_0107 | -
UAMAS: UDP-N-acetylmuramoyl-L-alanine synthetase | ala-L + atp + uamr -> adp + h + pi + uama | cytoplasm | 6.3.2.8 | Cbei_0078 | -